Increased presence of nuclear DNAJA3 and upregulation of cytosolic STAT1 and of nucleic acid sensors trigger innate immunity in the ClpP-null mouse
Increased presence of nuclear DNAJA3 and upregulation of cytosolic STAT1 and of nucleic acid sensors trigger innate immunity in the ClpP-null mouse. Antonia Maletzko, et al. Neurogenetics. 2021;22(4):297-312. PMC8426249, F1

Innate immunity activation due to mutations in mitochondrial factors is mediated in the cytosol via the cGAS/STING pathway (when accumulated and possibly fragmented mtDNA is extruded to the cytosol) or the DDX58/IFIH1/MAVS sensors in the pattern recognition RLR pathway (when accumulated mitochondrial double-strand RNA is extruded). They stimulate the nuclear induction of interferon type I signaling. It is unclear if these established mechanisms also are prominent in ClpP-deficient cells, or additional pattern recognition receptors (TLR, NLR) and other cytosolic sensors play a relevant role. MRG, mitochondrial ribosomal granule; VDAC, PORIN; DDX58, RIG-I; IFIH1, MDA-5; STING, STING1, also known as TMEM173; ISRE, interferon-stimulated response element in the promoter of nuclear genes; other symbols can be retrieved in the GeneCards database

Text mining of the figure suggests these Homo sapiens genes: IFNB1, IFNA1, IFNAR1, IFNAR2, STAT1, STAT2, IRF7, EIF2AK2, IFIH1, ISG15, GBP3, IFIT1, IFIT3, MAVS, TFAM, TBK1, CLPP, CGAS, IL1B, IL6, IL18
